MNXR107354: 3'-phosphoadenylylsulfate:chondroitin 6'-sulfotransferase

Reaction: adenosine 3',5'-bisphosphate + Chondroitin 6-sulfate = 3'-phosphoadenylyl sulfate + Chondroitin
Mass and charge balanced.
Compounds:
- adenosine 3',5'-bisphosphate (MNXM1103458; chebi:58343), C10H11N5O10P2, charge -4, SMILES NC1=NC=NC2=C1N=CN2[C@@H]1O[C@H](COP(=O)([O-])[O-])[C@@H](OP(=O)([O-])[O-])[C@H]1O
- Chondroitin 6-sulfate (MNXM8395; keggC:C00635), C14H21NO14S*2, charge 0, SMILES [*]O[C@@H]1O[C@H](COS(=O)(=O)O)[C@H](O)[C@H](O[C@@H]2O[C@H](C(=O)O)[C@@H]([*])[C@H](O)[C@H]2O)[C@H]1NC(C)=O
- 3'-phosphoadenylyl sulfate (MNXM1104555; chebi:58339), C10H11N5O13P2S, charge -4, SMILES NC1=NC=NC2=C1N=CN2[C@@H]1O[C@H](COP(=O)([O-])OS(=O)(=O)[O-])[C@@H](OP(=O)([O-])[O-])[C@H]1O
- Chondroitin (MNXM741364; keggC:C00401), C14H21NO11*2, charge 0, SMILES [*]O[C@@H]1O[C@H](CO)[C@H](O)[C@H](O[C@@H]2O[C@H](C(=O)O)[C@@H]([*])[C@H](O)[C@H]2O)[C@H]1NC(C)=O
EC numbers: 2.8.2.17 (chondroitin 6-sulfotransferase)

The same reaction in each source database:
- KEGG R02181 (3'-phosphoadenylylsulfate:chondroitin 6'-sulfotransferase): 3'-Phosphoadenylyl sulfate + Chondroitin <=> Adenosine 3',5'-bisphosphate + Chondroitin 6-sulfate
